# Tetrapentylammonium
KEGG compound C13815

[Properties]
* Formula: C20H44N
* Exact mass: 298.3474
* Mol weight: 298.5701

[Cross-references]
* CAS: 15959-61-2
* PubChem: 854060
* ChEBI: 35009
* NIKKAJI: J91.256E
